Relations of Homo sapiens PPP2R5D in INOH, through Pathway Commons
Pathway Commons derived these pairs by rule from the database's reactions. Any PMIDs belong to those reactions, and may not test the pair. Where INOH names a whole class, such as kinases, every member is listed, tested or not.

PPP2R5D changes the state of ARAF [PMID 8637718, 11325826, 11494123, 11756411, 12932319, 14530258 and 21 more]; BRAF [PMID 8637718, 11325826, 11494123, 11756411, 12932319, 14530258 and 21 more]; RAF1 [PMID 8637718, 11325826, 11494123, 11756411, 12932319, 14530258 and 21 more].
PPP2R5D controls phosphorylation of ARAF [PMID 8637718, 11325826, 11494123, 11756411, 12932319, 14530258 and 20 more]; BRAF [PMID 8637718, 11325826, 11494123, 11756411, 12932319, 14530258 and 20 more]; RAF1 [PMID 8637718, 11325826, 11494123, 11756411, 12932319, 14530258 and 21 more].